S100A12: pathway-derived functional interactions
Reactome functional interaction network. Organism: Homo sapiens.

S100A12 acts on [activation] NFKB1, NFKB2, RELA.
S100A12 is functionally linked, without direction, to [same complex, shared input] AGER, MAPK1, MAPK3.